EC 5.3.3.1: steroid DELTA-isomerase (BRENDA) (part 2 of 4)
Reaction: a 3-oxo-DELTA5-steroid = a 3-oxo-DELTA4-steroid

Kim, D.H.; Jang, D.S.; Nam, G.H.; Yun, S.; Cho, J.H.; Choi, G.; Lee, H.C.; Choi, K.Y. Equilibrium and kinetic analysis of folding of ketosteroid isomerase from Comamonas testosteroni (2000), Biochemistry, 39, 13084-13092.
Organisms: Comamonas testosteroni
Organic solvents: urea (the recovery of the activity by refolding is not diminished even after a prolonged time, 24 h of exposure to 7 M urea. Reversibility of the folding is assessed by a 100fold dilution of the denatured protein and subsequent determination of enzyme activity. The refolding kinetics as monitored by fluorescence intensity can be described as a fast first-order process followed by a second-order and a subsequent slow first-order processes, there may be a monomeric folding intermediate)
Renaturation: the recovery of the activity by refolding is not diminished even after a prolonged time, 24 h of exposure to 7 M urea

Henot, F.; Pollack, R.M. Catalytic activity of the D38A mutant of 3-oxo-DELTA 5-steroid isomerase: recruitment of aspartate-99 as the base (2000), Biochemistry, 39, 3351-3359.
Organisms: Comamonas testosteroni
Substrates and products: 5-Androstene-3,17-dione -> 4-Androstene-3,17-dione (residue Asp38 acts as a base to abstract a proton from C-4 of the substrate to form an intermediate dienolate, which is then reprotonated on C-6)
KM: 0.067 mM for 5-androstene-3,17-dione (25°C, pH 6.5, solvent D2O, mutant enzyme D38A); 0.073 mM for 5-androstene-3,17-dione (25°C, pH 8.5, solvent D2O, mutant enzyme D38A); 0.085 mM for 5-androstene-3,17-dione (25°C, pH 7.5, solvent D2O, mutant enzyme D38A); 0.094 mM for 5-androstene-3,17-dione (25°C, pH 8.5, solvent H2O, mutant enzyme D38A); 0.096 mM for 5-androstene-3,17-dione (25°C, pH 7.5, solvent H2O, mutant enzyme D38A); 0.099 mM for 5-androstene-3,17-dione (25°C, pH 6.5, solvent H2O, mutant enzyme D38A)
kcat: 230 s-1 for 5-androstene-3,17-dione (25°C, pH 6.5, solvent D2O, mutant enzyme D38A); 260 s-1 for 5-androstene-3,17-dione (25°C, pH 8.5, solvent D2O, mutant enzyme D38A); 279 s-1 for 5-androstene-3,17-dione (25°C, pH 6.5, solvent H2O, mutant enzyme D38A); 340 s-1 for 5-androstene-3,17-dione (25°C, pH 6.5, solvent H2O, mutant enzyme D38A); 412 s-1 for 5-androstene-3,17-dione (25°C, pH 7.5 or 8.5, solvent H2O, mutant enzyme D38A)
Variants: D38A (the catalytic turnover number is 140fold less than that for the wild-type); D38A/D99N (no detectable activity); D38A/Y14F (no detectable activity); D38A/Y55F (no detectable activity)
Cloning: D38A, D38A/Y14F, D38A/Y55F and D38A/D99N proteins are expressed in Epicurian Coli XL1-Blue cells

Kim, D.H.; Jang, D.S.; Nam, G.H.; Choi, G.; Kim, J.S.; Ha, N.C.; Kim, M.S.; Oh, B.H.; Choi, K.Y. Contribution of the hydrogen-bond network involving a tyrosine triad in the active site to the structure and function of a highly proficient ketosteroid isomerase from Pseudomonas putida biotype B (2000), Biochemistry, 39, 4581-4589.
Organisms: Pseudomonas putida
Protein: biotype B
Substrates and products: 5-Androstene-3,17-dione -> 4-Androstene-3,17-dione (the hydrogen-bond network which links the two catalytic residues, Tyr14 and Asp99, to Tyr30, Tyr55, and a water molecule in the highly apolar active site provides the structural support that is needed for the enzyme to maintain the active site geometry optimized for both function and stability)
KM: 0.023 mM for androstene-3,17-dione (25°C, pH 7.0, mutant enzyme Y55F); 0.0258 mM for androstene-3,17-dione (25°C, pH 7.0, mutant enzyme D99L); 0.0502 mM for androstene-3,17-dione (25°C, pH 7.0, mutant enzyme Y30F/Y55F); 0.0552 mM for androstene-3,17-dione (25°C, pH 7.0, mutant enzyme Y30F); 0.0619 mM for androstene-3,17-dione (25°C, pH 7.0, mutant enzyme Y55F/D99L); 0.0735 mM for androstene-3,17-dione (25°C, pH 7.0, mutant enzyme Y30F/D99L)
kcat: 1.2 s-1 for androstene-3,17-dione (25°C, pH 7.0, mutant enzyme Y55F/D99L); 40.7 s-1 for androstene-3,17-dione (25°C, pH 7.0, mutant enzyme Y30F/D99L); 220 s-1 for androstene-3,17-dione (25°C, pH 7.0, mutant enzyme D99L); 3510 s-1 for androstene-3,17-dione (25°C, pH 7.0, mutant enzyme Y55F); 10680 s-1 for androstene-3,17-dione (25°C, pH 7.0, mutant enzyme Y30F/Y55F); 10700 s-1 for androstene-3,17-dione (25°C, pH 7.0, mutant enzyme Y30F/Y55F); 17800 s-1 for androstene-3,17-dione (25°C, pH 7.0, mutant enzyme Y30F)
Variants: D99L (the turnover number for 5-androstene-3,17-dione is 96.5fold lower than that of the wild-type enzyme, the KM-value is 1.9fold lower than that of the wild-type enzyme. Mutation results in a loss of conformational stability of 3.8 kcal/mol, at 25°C, pH 7.0); Y14F (mutation results in a loss of conformational stability of 4.4 kcal/mol, at 25°C, pH 7.0); Y30F (the turnover number for 5-androstene-3,17-dione is 1.2fold lower than that of the wild-type enzyme, the KM-value is 1.1fold lower than that of the wild-type enzyme); Y30F/D99L (the turnover number for 5-androstene-3,17-dione is 521.6fold lower than that of the wild-type enzyme, the KM-value is 1.47fold lower than that of the wild-type enzyme. Mutation results in a loss of conformational stability of 6.5 kcal/mol, at 25°C, pH 7.0); Y30F/Y55F (the turnover number for 5-androstene-3,17-dione is 1.99fold lower than that of the wild-type enzyme, the KM-value is comparable to that of the wild-type enzyme); Y55F (the turnover number for 5-androstene-3,17-dione is 6fold lower than that of the wild-type enzyme, the KM-value is 2.17fold lower than that of the wild-type enzyme. mutation results in a loss of conformational stability of 3.5 kcal/mol, at 25°C, pH 7.0. The crystal structure of Y55F as determined at 1.9 A resolution shows that Tyr14 OH undergoes an alteration in orientation to form a new hydrogen bond with Tyr30); Y55F/D99L (the turnover number for 5-androstene-3,17-dione is 17692fold lower than that of the wild-type enzyme, the KM-value is 1.24fold lower than that of the wild-type enzyme. Mutation results in a loss of conformational stability of 7.9 kcal/mol, at 25°C, pH 7.0)
Crystal structure: crystals of Y30F, Y55F, and Y30F/Y55F are grown in the solution containing 1.0 M sodium acetate and 0.1 M ammonium acetate, pH 4.6 by hanging drop method of vapor diffusion at 22°C. The crystal structure of Y55F as determined at 1.9 A resolution shows that Tyr14 OH undergoes an alteration in orientation to form a new hydrogen bond with Tyr30

Choi, G.; Ha, N.C.; Kim, S.W.; Kim, D.H.; Park, S.; Oh, B.H.; Choi, K.Y. Asp-99 donates a hydrogen bond not to Tyr-14 but to the steroid directly in the catalytic mechanism of DELTA 5-3-ketosteroid isomerase from Pseudomonas putida biotype B (2000), Biochemistry, 39, 903-909.
Organisms: Pseudomonas putida
Substrates and products: 5-Androstene-3,17-dione -> 4-Androstene-3,17-dione
Inhibitors (-): 19-nortestosterone; equilenin
Ki: Ki-values for equilenin and 19-nortestosterone, wild-type enzyme and mutant enzyme D99E
KM: 0.0269 mM for 5-androstene-3,17-dione (pH 7.0, 25°C, mutant enzyme Y14F); 0.0475 mM for 5-androstene-3,17-dione (pH 7.0, 25°C, mutant enzyme Y14F/D99N); 0.0481 mM for 5-androstene-3,17-dione (pH 7.0, 25°C, mutant enzyme Y14F/D99E); 0.0503 mM for 5-androstene-3,17-dione (pH 7.0, 25°C, wild-type enzyme); 0.0616 mM for 5-androstene-3,17-dione (pH 7.0, 25°C, mutant enzyme D99E); 0.0982 mM for 5-androstene-3,17-dione (pH 7.0, 25°C, mutant enzyme Y14F/D99L); 0.258 mM for 5-androstene-3,17-dione (pH 7.0, 25°C, mutant enzyme D99L)
kcat: 0.67 s-1 for 5-androstene-3,17-dione (pH 7.0, 25°C, mutant enzyme Y14F/D99L); 0.7-1 s-1 for 5-androstene-3,17-dione (pH 7.0, 25°C, mutant enzyme Y14F/D99N); 0.71 s-1 for 5-androstene-3,17-dione (pH 7.0, 25°C, mutant enzyme Y14F/D99N); 3 s-1 for 5-androstene-3,17-dione (pH 7.0, 25°C, mutant enzyme Y14F/D99E); 6.08 s-1 for 5-androstene-3,17-dione (pH 7.0, 25°C, mutant enzyme Y14F/D99L); 11.5 s-1 for 5-androstene-3,17-dione (pH 7.0, 25°C, mutant enzyme Y14F); 220 s-1 for 5-androstene-3,17-dione (pH 7.0, 25°C, mutant enzyme D99L); 19000 s-1 for 5-androstene-3,17-dione (pH 7.0, 25°C, mutant enzyme D99E); 27900 s-1 for 5-androstene-3,17-dione (pH 7.0, 25°C, wild-type enzyme)
Variants: D99E (turnover-number for 5-androstene-3,17-dione is 68.1% of the turnover number of the wild-type enzyme, the Km-value is 1.22fold higher than the Km-value of the wild-type enzyme); D99L (turnover-number for 5-androstene-3,17-dione is 125fold lower than the turnover number of the wild-type enzyme, the Km-value is 1.95fold lower than the Km-value of the wild-type enzyme); Y14F (turnover-number for 5-androstene-3,17-dione is less than 1% of the turnover number of the wild-type enzyme, the Km-value is 1.87fold lower than the Km-value of the wild-type enzyme); Y14F/D99E (turnover-number for 5-androstene-3,17-dione is less than 1% of the turnover number of the wild-type enzyme, the Km-value is 1.05fold lower than the Km-value of the wild-type enzyme); Y14F/D99L (turnover-number for 5-androstene-3,17-dione is less than 1% of the turnover number of the wild-type enzyme, the Km-value is 1.95fold higher than the Km-value of the wild-type enzyme); Y14F/D99N (turnover-number for 5-androstene-3,17-dione is less than 1% of the turnover number of the wild-type enzyme, the Km-value is 1.06fold lower than the Km-value of the wild-type enzyme)
Crystal structure: mutant enzyme D99E/D38N complexed with equilenin, an intermediate analogue, crystals of the complexes are grown from 1.1 M ammonium acetate and 0.1 M sodium acetate, pH 4.6, by the hanging drop vapor diffusion method at 22°C. The resulting crystals have C2 space group symmetry with unit cell dimensions of a = 89.04 A, b = 72.42 A, c = 51.24 A and beta = 90.9°

Choi, G.; Ha, N.C.; Kim, M.S.; Hong, B.H.; Oh, B.H.; Choi, K.Y. Pseudoreversion of the catalytic activity of Y14F by the additional substitution(s) of tyrosine with phenylalanine in the hydrogen bond network of DELTA 5-3-ketosteroid isomerase from Pseudomonas putida biotype B (2001), Biochemistry, 40, 6828-6835.
Organisms: Pseudomonas putida
Protein: biotype B
Substrates and products: 5-Androstene-3,17-dione -> 4-Androstene-3,17-dione
KM: 0.0287 mM for 5-androstene-3,17-dione (25°C, pH 7.0, mutant enzyme Y14F/Y55F); 0.0503 mM for 5-androstene-3,17-dione (25°C, pH 7.0, wild-type enzyme); 0.0513 mM for 5-androstene-3,17-dione (25°C, pH 7.0, mutant enzyme Y14F/Y30F/Y55F); 0.0578 mM for 5-androstene-3,17-dione (25°C, pH 7.0, mutant enzyme Y14F/Y30F/Y55F/D99N); 0.0787 mM for 5-androstene-3,17-dione (25°C, pH 7.0, mutant enzyme Y14F/Y30F); 0.0918 mM for 5-androstene-3,17-dione (25°C, pH 7.0, mutant enzyme Y14F/Y30F/Y55F/D99L)
kcat: 0.052 s-1 for 5-androstene-3,17-dione (25°C, pH 7.0, mutant enzyme Y14F/Y30F/Y55F/D99L); 1.1 s-1 for 5-androstene-3,17-dione (25°C, pH 7.0, mutant enzyme Y14F/Y30F/Y55F/D99N); 302 s-1 for 5-androstene-3,17-dione (25°C, pH 7.0, mutant enzyme Y14F/Y30F); 360 s-1 for 5-androstene-3,17-dione (25°C, pH 7.0, mutant enzyme Y14F/Y55F); 587 s-1 for 5-androstene-3,17-dione (25°C, pH 7.0, mutant enzyme Y14F/Y30F/Y55F); 27900 s-1 for 5-androstene-3,17-dione (25°C, pH 7.0, wild-type enzyme)
Variants: Y14F (the hydrogen bond between Asp99 Odelta2 and C3-O of the steroid, which is perturbed by the Y14F mutation, can be partially restored to that in the wild-type enzyme by additional Y30F/Y55F mutations); Y14F/Y30F (the turnover-number for 5-androstene-3,17-dione is about 1% of that of the wild-type enzyme, the Km-value is 1.57fold higher than that of the wild-type enzyme); Y14F/Y30F/Y55F (the turnover-number for 5-androstene-3,17-dione is about 2.1% of that of the wild-type enzyme, the Km-value is comparable to the Km-value of the wild-type enzyme. The hydrogen bond between Asp99 Odelta2 and C3-O of the steroid, which is perturbed by the Y14F mutation, can be partially restored to that in the wild-type enzyme by additional Y30F/Y55F mutations. The improvement in the catalytic activity of Y14F by the additional Y30f/Y55F mutation is due to the changes in the structural integrity at the catalytic site and the resulting restoration of the proton-transfer mechanism in Y14F/Y30F/Y55F); Y14F/Y30F/Y55F/D99L (the turnover-number for 5-androstene-3,17-dione is less than 1.2% of that of the wild-type enzyme, the Km-value is 1.8fold higher than that of the wild-type enzyme); Y14F/Y30F/Y55F/D99N (the turnover-number for 5-androstene-3,17-dione is less than 1% of that of the wild-type enzyme, the Km-value is 1.14fold higher than that of the wild-type enzyme); Y14F/Y55F (the turnover-number for 5-androstene-3,17-dione is about 1.2% of that of the wild-type enzyme, the Km-value is 1.75fold higher than that of the wild-type enzyme)
Crystal structure: hanging drop vapor diffusion method. Crystal structures of Y14F and Y14F/Y30F/Y55F are determined at 1.8 and 2.0 A resolution, respectively
Names used: DELTA5-ketosteroid isomerase; KSI

Kim, S.W.; Choi, K.Y. Identification of active site residues by site-directed mutagenesis of DELTA5-3-ketosteroid isomerase from Pseudomonas putida biotype B (1995), J. Bacteriol., 177, 2602-2605.
Organisms: Pseudomonas putida
Protein: biotype B
KM: Km-values of mutant enzymes Y16F and D40N
kcat: turnover number of mutant enzymes Y16F and D40N
Variants: D40N (1484555fold decrease in turnover number, 4.46fold decrease in KM-value as compared to wild-type enzyme); Y16F (2009fold decrease in turnover number, 3.5fold decrease in KM-value as compared to wild-type enzyme)
Molecular weight: 14520 Da (mutant enzyme D40N, electrospray mass spectrometry); 14520 Da (mutant enzyme Y16F, electrospray mass spectrometry)
Cloning: expression of mutant enzymes D40N and Y16F in Escherichia col BL21
Purification: mutant enzymes D40N and Y16F

Nam, G.H.; Kim, D.H.; Ha, N.C.; Jang do, S.; Yun, Y.S.; Hong, B.H.; Oh, B.H.; Choi, K.Y. Contribution of conserved amino acids at the dimeric interface to the conformational stability and the structural integrity of the active site in ketosteroid isomerase from Pseudomonas putida biotype B (2003), J. Biochem., 134, 101-110.
Organisms: Pseudomonas putida
Protein: biotype B
Substrates and products: 5-Androstene-3,17-dione -> 4-Androstene-3,17-dione
KM: 0.0499 mM for 5-androstene-3,17-dione (pH 7.0, 25°C, wild-type enzyme); 0.173 mM for 5-androstene-3,17-dione (pH 7.0, 25°C, mutant enzyme E118A); 0.258 mM for 5-androstene-3,17-dione (pH 7.0, 25°C, mutant enzyme N120A); 0.261 mM for 5-androstene-3,17-dione (pH 7.0, 25°C, mutant enzyme E118A/N120A)
kcat: 1180 s-1 for 5-androstene-3,17-dione (pH 7.0, 25°C, mutant enzyme E118A/N120A); 3710 s-1 for 5-androstene-3,17-dione (pH 7.0, 25°C, mutant enzyme N120A); 4870 s-1 for 5-androstene-3,17-dione (pH 7.0, 25°C, mutant enzyme R72A); 6920 s-1 for 5-androstene-3,17-dione (pH 7.0, 25°C, mutant enzyme E118A); 21200 s-1 for 5-androstene-3,17-dione (pH 7.0, 25°C, wild-type enzyme)
Variants: E118A (the free-energy change for unfolding in the absence of urea at 25°C is decreased by about 3.9 kcal/mol compared to wild-type value. Mutation increasex the dissociation constant for (+)-equilenin, a reaction intermediate analogue. 50% of the protein is unfolded at 4.46 M urea compared to 5.22 M for the wild-type enzyme. The turnover-number for 5-androstene-3,17-dione is 33% of that of the wild-type enzyme, the Km-value is 348% of that of the wild-type enzyme); E118A/N120A (the free-energy change for unfolding in the absence of urea at 25°C is decreased by about 9.5 kcal/mol compared to wild-type value. Mutation increases the dissociation constant for (+)-equilenin, a reaction intermediate analogue. 50% of the protein is unfolded at 3.89 M urea compared to 5.22 M for the wild-type enzyme. The turnover-number for 5-androstene-3,17-dione is 6% of that of the wild-type enzyme, the Km-value is 523% of that of the wild-type enzyme); N120A (the free-energy change for unfolding in the absence of urea at 25°C is decreased by about 7.8 kcal/mol compared to wild-type value. Mutation increasex the dissociation constant for (+)-equilenin, a reaction intermediate analogue. 50% of the protein is unfolded at 3.95 M urea compared to 5.22 M for the wild-type enzyme. The turnover-number for 5-androstene-3,17-dione is 17% of that of the wild-type enzyme, the Km-value is 516% of that of the wild-type enzyme); R72A (the free-energy change for unfolding in the absence of urea at 25°C is decreased by about 3.8 kcal/mol compared to wild-type value. Mutation increasex the dissociation constant for (+)-equilenin, a reaction intermediate analogue. 50% of the protein is unfolded at 4.74 M urea compared to 5.22 M for the wild-type enzyme. The turnover-number for 5-androstene-3,17-dione is 23% of that of the wild-type enzyme)
Subunits: dimer (2 * 14000, mutant enzymnes R72A, E118A, N120A and E18A/N120A, SDS-PAGE)
Molecular weight: 14000 Da (2 * 14000, mutant enzymnes R72A, E118A, N120A and E18A/N120A, SDS-PAGE)
Thermal stability: 25 °C (the free-energy change for unfolding in the absence of urea at 25°C is 24.4 kcal/mol for the wild-type enzyme)
Crystal structure: crystal structure of the R72A mutant enzyme determined at 2.5 A resolution belongs to the space group C2221 with cell dimensions of a = 36.37 A, b = 74.44 A and c = 96.06 A. Crystals are grown from a solution containing 2.0 M ammonioum acetate and 0.1 M sodium acetate at pH 4.6 by hanging drop vapor-diffusion method at 22°C
Renaturation: 50% of the wild-type enzyme is unfolded at 5.22 M urea. Mutant enzymes R72A, E118A, N120A and E118A/N120A are unfolded at lower concentrations

Cho, H.S.; Ha, N.C.; Choi, G.; Kim, H.J.; Lee, D.; Oh, K.S.; Kim, K.S.; Lee, W.; Choi, K.Y.; Oh, B.H. Crystal structure of DELTA(5)-3-ketosteroid isomerase from Pseudomonas testosteroni in complex with equilenin settles the correct hydrogen bonding scheme for transition state stabilization (1999), J. Biol. Chem., 274, 32863-32868.
Organisms: Comamonas testosteroni
Protein: ksi (P00947)
Crystal structure: The 2.26 A crystal structure of the enzyme in complex with a reaction intermediate analogue equilenin reveals that both the Tyr14 OH and the Asp99 COOH provide direct hydrogen bonds to the oxyanion of equilenin

Yun, S.; Jang do, S.; Choi, G.; Kim, K.S.; Choi, K.Y.; Lee, H.C. Trifluoroethanol increases the stability of DELTA(5)-3-ketosteroid isomerase. 15N NMR relaxation studies (2002), J. Biol. Chem., 277, 23414-23419.
Organisms: Comamonas testosteroni
Stability: in the equilibrium unfolding process the enzyme stability increases by 2.5 kcal/mol in presence of 5% 2,2,2-trifluoroethanol, the increase in entropy by 2,2,2-trifluoroethanol is partially responsible for the increase in stability

Yun, Y.S.; Lee, T.H.; Nam, G.H.; Jang, D.S.; Shin, S.; Oh, B.H.; Choi, K.Y. Origin of the different pH activity profile in two homologous ketosteroid isomerases (2003), J. Biol. Chem., 278, 28229-28236.
Organisms: Comamonas testosteroni
Protein: ksi (P00947)
Substrates and products: 5(10)-estrene-3,17-dione -> estr-4-en-3,17-dione (nonsticky substrate); 5-Androstene-3,17-dione -> 4-Androstene-3,17-dione
KM: 0.0486 mM for 5-androstene-3,17-dione (25°C, pH 7.0, mutant enzyme F116W); 0.1528 mM for 5-androstene-3,17-dione (25°C, pH 7.0, wild-type enzyme)
kcat: 7155 s-1 for 5-androstene-3,17-dione (25°C, pH 7.0, mutant enzyme F116W); 7160 s-1 for 5-androstene-3,17-dione (25°C, pH 7.0, mutant enzyme F116W); 31680 s-1 for 5-androstene-3,17-dione (25°C, pH 7.0, wild-type enzyme); 31700 s-1 for 5-androstene-3,17-dione (25°C, pH 7.0, wild-type enzyme)
Variants: F116W (the turnover-number for 5-androstene-3,17-dione is lowered 4.42fold, the KM-value is 3.1fold lower than the Km-value of the wild-type enzyme)
Crystal structure: crystals of mutant enzyme F116W are grown by hanging-drop method
Names used: TI-WT

Thomas, J.L.; Duax, W.L.; Addlagatta, A.; Brandt, S.; Fuller, R.R.; Norris, W. Structure/function relationships responsible for coenzyme specificity and the isomerase activity of human type 1 3 beta-hydroxysteroid dehydrogenase/isomerase (2003), J. Biol. Chem., 278, 35483-35490.
Organisms: Homo sapiens
Protein: type I 3beta-hydroxysteroid dehydrogenase/isomerase
Substrates and products: 5-Androstene-3,17-dione -> 4-Androstene-3,17-dione; dehydroepiandrosterone -> 3beta-hydroxy-4-androsten-17-one
Cofactors: NADH (wild-type 1 isomerase is activated only by NADH with NADPH producing no isomerase activity. D36A/K37R mutation shifts the cofactor preference of both 3-beta-hydroxysteroid dehydrogenase and isomerase from NAD(H) to NADP(H)); NADPH (D36A/K37R mutation shifts the cofactor preference of both 3-beta-hydroxysteroid dehydrogenase and isomerase from NAD(H) to NADP(H))
KM: 0.0024 mM for 5-androstene-3,17-dione (27°C, pH 7.4, wild-type enzyme); 0.0033 mM for 5-androstene-3,17-dione (27°C, pH 7.4, mutant enzyme D241N); 0.0044 mM for 5-androstene-3,17-dione (27°C, pH 7.4, mutant enzyme D265N)
kcat: 0.295 s-1 for 5-androstene-3,17-dione (27°C, pH 7.4, mutant enzyme D265N); 0.48 s-1 for 5-androstene-3,17-dione (27°C, pH 7.4, mutant enzyme D241N); 0.557 s-1 for 5-androstene-3,17-dione (27°C, pH 7.4, wild-type enzyme); 6.08 s-1 for 5-androstene-3,17-dione (27°C, pH 7.4, wild-type enzyme)
Variants: D241N (mutant enzyme nearly has full isomerase activity, substantial decrease in 3beta-hydroxysteroid dehydrogenase activity. Mutant enzyme has a basal isomerase activity in the absence of coenzyme that is 10% of the NADH-stimulated turnover number); D257L (complete lack of isomerase activity in absence of coenzyme, substantial decrease in 3beta-hydroxysteroid dehydrogenase activity); D258L (complete lack of isomerase activity in absence of coenzyme, substantial decrease in 3beta-hydroxysteroid dehydrogenase activity); D265N (complete lack of isomerase activity in absence of coenzyme, substantial decrease in 3beta-hydroxysteroid dehydrogenase activity); D36A/K37R (mutation shifts the cofactor preference of both 3-beta-hydroxysteroid dehydrogenase and isomerase from NAD(H) to NADP(H))
pH optimum: 7.5 (wild-type 1 isomerase and mutant enzymes D241N and D265N)
pH range: 6.5-8 (pH 6.5: about 55% of maximal activity, wild-type enzyme and mutant enzyme D265N, about 65% of maximal activity, mutant enzyme D241N, about 85% of maximal activity mutant enzyme D257L and D258L. pH 8.0: about 50% of maximal activity, wild-type enzyme and mutant enzymes D241N, 95% of maximal activity, mutant enzyme D258L)
Cloning: mutant enzymes D36A/K37R, D241N, D257L, D258L and D265N are expressed in a baculovirus/Sf9 cell system
Purification: mutant enzymes D36A/K37R, D241N, D257L, D258L and D265N are expressed in a baculovirus/Sf9 cell system
Names used: 3beta-HSD/isomerase; type I 3beta-hydroxysteroid dehydrogenase/isomerase

Kim, D.H.; Nam, G.H.; Jang, D.S.; Yun, S.; Choi, G.; Lee, H.C.; Choi, K.Y. Roles of dimerization in folding and stability of ketosteroid isomerase from Pseudomonas putida biotype B (2001), Protein Sci., 10, 741-752.
Organisms: Pseudomonas putida
Protein: biotype B
Inhibitors (-): Urea (enzymatic activity is affected significantly by urea and decreases exponentially as urea concentration increases)
Renaturation: urea-induced equilibrium unfolding, two-state mechanism involving only the native dimer and the unfolded monomer. The enzymatic activity is affected significantly by urea and decreases exponentially as urea concentration increases, suggesting that the active site is less stable than the tertiary structure as a whole. Dilution of the unfolded protein in 8 M urea to lower urea concentrations in a reducing condition, the activity of the refolded protein is recovered up to over 95% of that of the native protein. The protein folds into a monomer containing most of the alpha-helical structures before dimerization

Jang do, S.; Cha, H.J.; Cha, S.S.; Hong, B.H.; Ha, N.C.; Lee, J.Y.; Oh, B.H.; Lee, H.S.; Choi, K.Y. Structural double-mutant cycle analysis of a hydrogen bond network in ketosteroid isomerase from Pseudomonas putida biotype B (2004), Biochem. J., 382, 967-973.
Organisms: Pseudomonas putida
Protein: biotype B
Variants: Y14F/D99L (partly additive effect of mutations for both, catalysis and stability, increase in hydrophobic interaction while disrupting the hydrogen bond network, crystallization data); Y30F/D99L (disruption of hydrogen bond network, crystallization data); Y55F/D99L (disruption of hydrogen bond network, crystallization data)
Crystal structure: mutant Y14F/D99L, increase in hydrophobic interaction while disrupting the hydrogen bond network, mutants Y30F/D99L and Y55F/D99L, disruption of hydrogen bond network

Yonkunas, M.J.; Xu, Y.; Tang, P. Anesthetic interaction with ketosteroid isomerase: Insights from molecular dynamics simulations (2005), Biophys. J., 89, 2350-2356.
Organisms: Comamonas testosteroni
Inhibitors (-): Halothane (allosteric modulation of dynamics-function relationship without direct competition, halothane occupancy at the dimer interface disrupts intersubunit hydrogen bonding)

Soma, K.K.; Alday, N.A.; Hau, M.; Schlinger, B.A. Dehydroepiandrosterone metabolism by 3beta-hydroxysteroid dehydrogenase/D5-D4 isomerase in adult zebra finch brain: sex difference and rapid effect of stress (2004), Endocrinology, 145, 1668-1677.
Organisms: Taeniopygia guttata
Protein: bifunctional 3beta-hydroxysteroid dehydrogenase/D5-D4 isomerase
Source tissue: brain (brain region differences in dehydroepiandrosterone metabolism by enzyme, sex differences in enzyme distribution and regulation by stress)

Soma, K.K.; Sinchak, K.; Lakhter, A.; Schlinger, B.A.; Micevych, P.E. Neurosteroids and female reproduction: Estrogen increases 3beta-HSD mRNA and activity in rat hypothalamus (2005), Endocrinology, 146, 4386-4390.
Organisms: Rattus norvegicus
Protein: Hsd3b1 (P22071) (type I enzyme isoform, bifunctional 3beta-hydroxysteroid dehydrogenase/D5-D4 isomerase)
Source tissue: hypothalamus (in ovariectomized-adrenalectomized animals, estrogen treatment increases enzyme mRNA in the hypothalamus as well as enzyme activity)

Yun, Y.S.; Nam, G.H.; Kim, Y.G.; Oh, B.H.; Choi, K.Y. Small exterior hydrophobic cluster contributes to conformational stability and steroid binding in ketosteroid isomerase from Pseudomonas putida biotype B (2005), FEBS J., 272, 1999-2011.
Organisms: Pseudomonas putida
Protein: biotype B
Substrates and products: 5-Androstene-3,17-dione -> 4-Androstene-3,17-dione
KM: 0.0499 mM for 5-androstene-3,17-dione (wild-type, 25°C, pH 7.0); 0.0795 mM for 5-androstene-3,17-dione (mutant L125F/V127F, 25°C, pH 7.0); 0.0995 mM for 5-androstene-3,17-dione (mutant W92A, 25°C, pH 7.0); 0.1185 mM for 5-androstene-3,17-dione (mutant W92A/L125A/V127A, 25°C, pH 7.0); 0.1375 mM for 5-androstene-3,17-dione (mutant L125A/V127A, 25°C, pH 7.0)
kcat: 12000 s-1 for 5-androstene-3,17-dione (mutant W92A/L125A/V127A, 25°C, pH 7.0); 12700 s-1 for 5-androstene-3,17-dione (mutant W92A, 25°C, pH 7.0); 12900 s-1 for 5-androstene-3,17-dione (mutant L125A/V127A, 25°C, pH 7.0); 17600 s-1 for 5-androstene-3,17-dione (mutant L125F/V127F, 25°C, pH 7.0); 21200 s-1 for 5-androstene-3,17-dione (wild-type, 25°C, pH 7.0)
Variants: L125A/V127A (mutation in small exterior hydrophobic cluster, decrease in conformational stability); L125F/V127F (mutation in small exterior hydrophobic cluster, slight increase in stability); W92A (mutation in small exterior hydrophobic cluster, decrease in conformational stability. Crystallization data); W92A/L125A/V127A (mutation in small exterior hydrophobic cluster, decrease in conformational stability)
Crystal structure: mutant W92A, in complex with d-equilenin, decrease in conformational stability results from destabilization of surface hydrophobic layer

Houck, W.J.; Pollack, R.M. Temperature effects on the catalytic activity of the D38E mutant of 3-oxo-DELTA5-steroid isomerase: favorable enthalpies and entropies of activation relative to the nonenzymatic reaction catalyzed by acetate ion (2004), J. Am. Chem. Soc., 126, 16416-16425.
Organisms: Comamonas testosteroni
Protein: ksi (P00947)
Substrates and products: 5-Androstene-3,17-dione -> 4-Androstene-3,17-dione
KM: thermodynamic parameters and rate constants for isomerization of 5-androstene-3,17-dione; 0.033 mM for 5-androstene-3,17-dione (mutant D38E, pH 7.0, 5.4 °C); 0.037 mM for 5-androstene-3,17-dione (mutant D38E, pH 7.0, 10.3 °C); 0.04 mM for 5-androstene-3,17-dione (mutant D38E, pH 7.0, 15.3 °C); 0.04 mM for 5-androstene-3,17-dione (mutant D38E, pH 7.0, 20.1 °C); 0.055 mM for 5-androstene-3,17-dione (mutant D38E, pH 7.0, 25.0 °C); 0.063 mM for 5-androstene-3,17-dione (mutant D38E, pH 7.0, 29.9 °C)
kcat: 53 s-1 for 5-androstene-3,17-dione (mutant D38E, pH 7.0, 5.4 °C); 71 s-1 for 5-androstene-3,17-dione (mutant D38E, pH 7.0, 10.3 °C); 101 s-1 for 5-androstene-3,17-dione (mutant D38E, pH 7.0, 15.3 °C); 145 s-1 for 5-androstene-3,17-dione (mutant D38E, pH 7.0, 20.1 °C); 180 s-1 for 5-androstene-3,17-dione (mutant D38E, pH 7.0, 25.0 °C); 250 s-1 for 5-androstene-3,17-dione (mutant D38E, pH 7.0, 29.9 °C)
Variants: D38E (compared to wild-type, 200fold reduction in kcat-value. Analysis of thermodynamic parameters)
Names used: 3-oxo-DELTA5-steroid isomerase

Thomas, J.L.; Boswell, E.L.; Scaccia, L.A.; Pletnev, V.; Umland, T.C. Identification of key amino acids responsible for the substantially higher affinities of human type 1 3beta-hydroxysteroid dehydrogenase/isomerase (3b-HSD1) for substrates, coenzymes, and inhibitors relative to human 3b-HSD2 (2005), J. Biol. Chem., 280, 21321-21328.
Organisms: Homo sapiens
Protein: bifunctional 3beta-hydroxysteroid dehydrogenase/isomerase, isoforms type 1 and 2
Substrates and products: dehydroepiandrosterone -> 3beta-hydroxy-4-androsten-17-one
Cofactors: NADH (isomerase activity of enzyme requires NADH, Km- and kcat-value of isoform 1 wild-type are 0.0046 mM and 45 per min, resp. Km- and kcat-value of isoform 2 wild-type are 0.0126 mM and 99.1 per min, resp)
Inhibitors (-): epostane; trilostane
Ki: 0.00007 mM for epostane (mutant Q240R, isoform 1, 27°C, pH 7.4); 0.00007 mM for epostane (wild-type, isoform 1, 27°C, pH 7.4); 0.0001 mM for trilostane (wild-type, isoform 1, 27°C, pH 7.4); 0.00012 mM for trilostane (mutant R240Q, isoform 2, 27°C, pH 7.4); 0.00013 mM for trilostane (mutant Q240R, isoform 1, 27°C, pH 7.4); 0.00021 mM for epostane (mutant R240Q, isoform 2, 27°C, pH 7.4); 0.00098 mM for epostane (wild-type, isoform 2, 27°C, pH 7.4); 0.00164 mM for epostane (mutant Q105M, isoform 2, 27°C, pH 7.4); 0.00166 mM for trilostane (wild-type, isoform 2, 27°C, pH 7.4); 0.00184 mM for epostane (mutant Q105M, isoform 1, 27°C, pH 7.4); 0.00207 mM for trilostane (mutant Q105M, isoform 2, 27°C, pH 7.4); 0.00208 mM for trilostane (mutant Q105M, isoform 1, 27°C, pH 7.4)
KM: 0.0175 mM for dehydroepiandrosterone (mutant R240Q, isoform 2, 27°C, pH 7.4); 0.0279 mM for dehydroepiandrosterone (wild-type, isoform 1, 27°C, pH 7.4); 0.033 mM for dehydroepiandrosterone (mutant Q105M, isoform 1, 27°C, pH 7.4); 0.0623 mM for dehydroepiandrosterone (mutant Q240R, isoform 1, 27°C, pH 7.4); 0.0808 mM for dehydroepiandrosterone (mutant Q105M, isoform 2, 27°C, pH 7.4); 0.0884 mM for dehydroepiandrosterone (wild-type, isoform 2, 27°C, pH 7.4)
kcat: 1990 s-1 for dehydroepiandrosterone (mutant Q240R, isoform 1, 27°C, pH 7.4); 2064 s-1 for dehydroepiandrosterone (mutant R240Q, isoform 2, 27°C, pH 7.4); 2088 s-1 for dehydroepiandrosterone (mutant Q105M, isoform 1, 27°C, pH 7.4); 3012 s-1 for dehydroepiandrosterone (wild-type, isoform 1, 27°C, pH 7.4); 4002 s-1 for dehydroepiandrosterone (mutant Q105M, isoform 2, 27°C, pH 7.4); 4890 s-1 for dehydroepiandrosterone (wild-type, isoform 2, 27°C, pH 7.4)

Pletnev, V.Z.; Thomas, J.L.; Rhaney, F.L.; Holt, L.S.; Scaccia, L.A.; Umland, T.C.; Duax, W.L. Rational proteomics V: structure-based mutagenesis has revealed key residues responsible for substrate recognition and catalysis by the dehydrogenase and isomerase activities in human 3beta-hydroxysteroid dehydrogenase/isomerase type 1 (2006), J. Steroid Biochem. Mol. Biol., 101, 50-60.
Organisms: Homo sapiens
Protein: HSD3B1 (P14060), HSD3B2 (P26439) (HSD3B1 (P14060): isozyme type 1; isozyme type 1; HSD3B2 (P26439): isozyme type 2; isozyme type 2)
Natural substrates and products: the bifunctional enzyme possesses 3beta-hydroxysteroid dehydrogenase activity, EC 1.1.1.51, and steroid DELTA-isomerase activity, the enzyme is a key steroidogenic enzyme that catalyzes the first step of the multienzyme pathway conversion of circulating dehydroepiandrosterone and pregnenolone to active steroid hormones
Substrates and products: 5-Androstene-3,17-dione -> 4-Androstene-3,17-dione; structure-function relations, analysis of three dimensional model of a ternary complex of human 3beta-HSD type 1 with an NAD+ cofactor and androstenedione product, reaction of EC 1.1.1.51, to elucidate the key substrate binding residues in the active site as well as the basis for dual function of the 3beta-HSD_1 enzyme, Asn100 and Glu126 residues are key residues that participate in the dehydrogenase and isomerization reactions, respectively, isomerase substrate binding structure, overview
Cofactors: NADH (the cofactor acts as an allosteric activator)
Activators (+): NADH (the cofactor acts as an allosteric activator)
KM: kinetics of wild-type and mutant enzymes
Source tissue: adrenal gland (type 2 isozyme); mammary gland (type 1 isozyme); ovary (type 2 isozyme); placenta (type 1 isozyme); prostate (type 1 isozyme); testis (type 2 isozyme)
Variants: E126L (site-directed mutagenesis, altered kinetics compared to the wild-type enzyme); H156Y (site-directed mutagenesis, leads to destabilization of interactions at the dimer interface and a dramatic increase in the substrate Km and inhibitor Ki values of 3beta-HSD isozyme 1 to equal those measured for 3beta-HSD isozyme 2); H232A (site-directed mutagenesis, altered kinetics compared to the wild-type enzyme); K158Q (site-directed mutagenesis, results in the complete loss of dehydrogenase activity and a reduction in isomerase activity, probably due to partial destabilization of cofactor binding, in which the catalytic triad is actively involved, and associated substrate binding); N100A (site-directed mutagenesis, altered kinetics compared to the wild-type enzyme); N100S (site-directed mutagenesis, altered kinetics compared to the wild-type enzyme); N323L (site-directed mutagenesis, altered kinetics compared to the wild-type enzyme); Q105M (site-directed mutagenesis, leads to destabilization of interactions at the dimer interface and a dramatic increase in the substrate Km and inhibitor Ki values of 3beta-HSD isozyme 1 to equal those measured for 3beta-HSD isozyme 2); S124A (site-directed mutagenesis, results in the complete loss of dehydrogenase activity and a reduction in isomerase activity, probably due to partial destabilization of cofactor binding, in which the catalytic triad is actively involved, and associated substrate binding); S322A (site-directed mutagenesis, altered kinetics compared to the wild-type enzyme); Y154F (site-directed mutagenesis, results in the complete loss of dehydrogenase activity and a reduction in isomerase activity, probably due to partial destabilization of cofactor binding, in which the catalytic triad is actively involved, and associated substrate binding)
Subunits: dimer (active enzyme, interface is composed of two pairs of helices related by a 2fold symmetry axis, involved residues, overview)
pH optimum: 7.4 (assay at)
Temperature optimum: 27 °C (assay at)
Cloning: expression of type 1 isozyme, wild-type and mutant enzymes, in Spodoptera frugiperda Sf9 cells via baculovirus infection
Purification: recombinant type 1 isozyme, wild-type and mutant enzymes, from Spodoptera frugiperda Sf9 cells
Names used: 3beta-HSD; 3beta-hydroxysteroid dehydrogenase/isomerase type 1; 3beta-hydroxysteroid dehydrogenase/isomerase type 2; the enzyme is a member of the short chain dehydrogenase/reductase family, cf. EC 1.1.1.51